Disease: Autoinflammation and autoimmunity, systemic, with immune dysregulation
KEGG disease H03012
Category: Immune system disease

Autoinflammation and autoimmunity, systemic, with immune dysregulation (AIAISD) is a rare syndrome of autoimmune disease characterized by high-titer autoantibodies, inflammatory arthritis and interstitial lung disease. It has been reported that mutations in COPA cause this syndrome. COPA encodes the COPA subunit of the coat protein complex I (COPI). COPI and COPII are key components of the vesicular trafficking machinery between the endoplasmic reticulum (ER) and the Golgi. Recently, AIAISD caused by mutation in OAS2 has also been reported.

[Genes]
(AIAISD1) COPA (coat protein complex I subunit alpha)
(AIAISD2) OAS2 (2'-5'-oligoadenylate synthetase 2)

[Networks]
NLR signaling (nt06521)

[Classification]
Human diseases in ICD-11 classification > 04 Diseases of the immune system > Nonorgan specific systemic autoimmune disorders > 4A43  Overlap or undifferentiated nonorgan specific systemic autoimmune disease
Pathway-based classification of diseases > Immune system > nt06521  NLR signaling

[Cross-references]
ICD-11: 4A43.Y
OMIM: 616414 621409

[References]
Watkin LB et al. COPA mutations impair ER-Golgi transport and cause hereditary autoimmune-mediated lung disease and arthritis. Nat Genet 47:654-60 (2015) PMID:25894502 [AIAISD1]
Merold V et al. Structural basis for OAS2 regulation and its antiviral function. Mol Cell 85:2176-2193.e13 (2025) PMID:40412389 [AIAISD2]
